alpl (ZFIN:ZDB-GENE-040420-1)
GO-CAM causal activity model. Organism: Danio rerio.

Annotated activities:
- alpl acts causally upstream of or within response to mechanical stimulus [direct assay: PMID 23632157]